Organism: Escherichia coli O139:H28 (strain E24377A / ETEC)

Sub-pathway: 1-deoxy-D-xylulose 5-phosphate from D-glyceraldehyde 3-phosphate and pyruvate
Step 1 of 1: 1-deoxy-D-xylulose-5-phosphate synthase, gene dxs (EcE24377A_0451), UniProt A7ZIH3, EC 2.2.1.7
  D-glyceraldehyde 3-phosphate + pyruvate + H(+) = 1-deoxy-D-xylulose 5-phosphate + CO2 [RHEA:12605]
  Cofactors: Mg(2+), thiamine diphosphate
  Function: Catalyzes the acyloin condensation reaction between C atoms 2 and 3 of pyruvate and glyceraldehyde 3-phosphate to yield 1-deoxy-D-xylulose-5-phosphate (DXP).
  Evidence for the pathway: by sequence model

Pathway: 1-deoxy-D-xylulose 5-phosphate biosynthesis (metabolic intermediate biosynthesis) in Escherichia coli O139:H28 (strain E24377A / ETEC).
